# Omarigliptin (JAN/USAN/INN)
KEGG drug D10317

## Properties
- Formula: C17H20F2N4O3S
- Exact mass: 398.1224
- Mol weight: 398.43

## Efficacy
- Antidiabetic, Dipeptidyl peptidase-4 (DPP-4) inhibitor

## Diseases
- Type 2 diabetes mellitus

## Targets
- DPP4 (CD26)

## Pathways of the targets
- Protein digestion and absorption (hsa04974)

## Class
- Antidiabetic agent
- DG02044  Hypoglycemic agent
- DG01601  DPP-4 inhibitor

## Classification
- Therapeutic category of drugs in Japan > 3  Agents affecting metabolism > 39  Other agents affecting metabolism > 396  Antidiabetic agents > 3969  Others
- Drug groups > Antidiabetic agent > DG02044  Hypoglycemic agent > DG01601  DPP-4 inhibitor
- Drug classes > Antidiabetic agent > DG01601  DPP-4 inhibitor
- Drug classes > Antidiabetic agent > DG02044  Hypoglycemic agent
- Target-based classification of drugs > Peptidases and inhibitors > Serine peptidases > Prolyl oligopeptidase family > DPP4 (CD26)
- New drug approvals in Japan [br08318.html] > Drugs with new active ingredients

## Comment
- Treatment of type 2 diabetes
- Therapeutic category: 3969
- Product: D10317<JP>

## Cross-references
- CAS: 1226781-44-7
- PubChem: 163312347
